Pathway figure: The citric acid cycle and relevant metabolic contributions
Paper: Glutamine metabolism drives succinate accumulation in plasma and the lung during hemorrhagic shock. Anne L. Slaughter, et al. J Trauma Acute Care Surg. ;81(6):1012-1019. PMC5121066, F1

Caption: The citric acid cycle and relevant metabolic contributions. Solid black arrows indicate primary pathway; dotted arrows indicate alternate pathways. αKg, α-ketoglutarate; ATP, adenosine triphosphate; NADH, nicotinamide adenine dinucleotide; 2HG, 2-hydroxyglutarate. (a) Aerobic metabolism under physiologic conditions. (b) During ischemia, glutaminolysis provides α-ketoglutarate to facilitate substrate-level phosphorylation and secure cellular survival. Succinate is produced as a catabolic product.
